Pathway figure: Regulation of mammalian target of rapamycin (mTOR) signaling functions
Paper: Regulation of the mTOR signaling pathway: from laboratory bench to bedside and back again. Robert T Abraham. F1000 Biol Rep. 2009;1:8. PMC2920679, Figure 1
Automatic matches of the figure's words to Homo sapiens gene names (unchecked): TSC2, TSC1, RHEB, FBXW7

Caption: mTOR complex (mTORC)1 regulates protein synthesis in cycling cells by promoting cap-dependent mRNA translation, and the assembly of actively translating poly-ribosomes (polysomes). The signaling functions of mTORC1 are tightly controlled by growth factors, amino acids, and bioenergetic molecules, including oxygen and ATP. Growth factor receptors communicate with mTORC1 by activating phosphoinositide-3-kinase (PI3K). A key target for PI3K is the AGC family kinase AKT, which is phosphorylated at Thr308 in the activation loop (AL) by PI3K-dependent kinase-1. Full activation of AKT requires a second phosphorylation event at Ser473 in the hydrophobic motif (HM), which is carried out by mTORC2. mTORC2 is also responsible for a third phosphorylation event at Thr450 in the turn motif (TM), which promotes AKT signaling by increasing the stability of this protein kinase. The signaling functions of mTORC2 are stimulated by direct binding to the tuberous sclerosis complex (TSC)1 and TSC2 heterodimer (TSC1/2), and possibly by an undefined signal generated by PI3K. Once activated, AKT phosphorylates TSC2, which inhibits TSC1/2-associated GTPase-activating protein (GAP) activity, leading to increased levels of mTORC1-activating, GTP-bound Rheb. Conversely, hypoxia and ATP depletion (revealed by an increase in the AMP:ATP ratio) stimulate TSC1/2 GAP activity via induction of REDD1 (Regulated in Development and DNA Damage Responses-1) and AMPK activities, respectively. Genotoxic stress-induced p53 activity also stimulates TSC1/2 GAP activity via induction of Sestrins, which bind to and stimulate AMPK. Finally, amino acids activate mTORC1 by inducing the assembly of Rag heterodimers (e.g., the RagA-RagC heterodimers shown in the figure). Deregulated mTORC1 activity promotes the synthesis of proteins that drive inappropriate cell survival and growth, and supports tumor progression. The inset box shows the newly defined, Fbxw7-dependent mechanism that mediates mTOR ubiquitination and subsequent proteasomal degradation. Loss of the tumor suppressor Fbxw7 stabilizes mTOR and promotes elevated mTORC1 and mTORC2 activities in cancer cells.
